# Iodopsin
KEGG compound C05917

Properties:
Formula: C20H28R

Reactions:
Retinal <=> Iodopsin + hn (R02128)
11-cis-Retinal <=> Iodopsin (R03836)

Pathways:
Retinol metabolism (map00830)

Comment:
Generic compound in reaction hierarchy

Cross-references:
PubChem: 8205
ChEBI: 5949
